Organism: Monascus ruber M7
Core enzymes: NR-PKS

Genes, in cluster order
- citC (ALI92648.1): glucose-methanol-choline family oxidoreductase CitC
- citE (ALI92649.1): short-chain dehydrogenase/reductase CitE
- mrl5 (ALI92650.1): glyoxalase-like protein Mrl5
- citD (ALI92651.1): aldehyde dehydrogenase CitD
- mrl3 (ALI92652.1): transcriptional regulator Mrl3
- citB (ALI92653.1): 2OG-Fe(II)-dependent dioxygenase CitB
- citA (ALI92654.1): hydrolase CitA
- citS (ALI92655.1): polyketide synthase CitS

References: PMID 29899939, doi:10.1039/c5sc04027b

The cluster makes citrinin (FunBGCs FBGC00200).